Organism: Mus musculus

Components:
- Atg16l2 (Protein Atg16l2, UniProt Q6KAU8)
- Atg5 (Autophagy protein 5, UniProt Q99J83)
- Atg12 (Ubiquitin-like protein ATG12, UniProt Q9CQY1)

Evidence: physical interaction evidence used in manual assertion (ECO:0000353); intact:EBI-11580819
References: PMID 12665549

Complex: Atg12-Atg5-Atg16l2 complex
Complex Portal accession: CPX-355
Also called: Apg12-Apg5-Apg16l complex; Atg12 conjugation system; Atg16l2 complex; Atg12-5-16l2 complex

No known role is ascribed to this complex. Unlike the closely related Atg12-Atg5-Atg16l1 complex (CPX-328), it does not appear to be required for autophagy. Assumed to act as an E3-like enzyme to recruit the E2-like protein ATG3, conjugated to LC3-I, to the endoplasmic reticulum-derived omegasome. Atg3 binds to and is activated by Atg12, facilitating conjugation of the LC3 to phosphatidylethanolamine, thus converting LC3-I to LC3-II. Therefore, the site of Atg12-Atg5-Atg16l2 complex recruitment determines the site of LC3-II formation.

Properties: Atg12 is constitutively conjugated to ATG5, via a glycyl-lysine isopeptide. Formation of the complex is mediated by Atg16l2 homo-oligomerization. A coiled-coil present in the middle region of Atg16l1 and missing in Atg16l2 may be responsible for autophagic function. Atg16l2 forms an approximately 800-kDa complex with Atg5 and Atg12, sedimentation studies suggest a 1:1 stoichiometry for Atg16l1 to Atg12-Atg5 which may be assumed to be conserved.

Gene Ontology: autophagosome assembly (GO:0000045); macroautophagy (GO:0016236); Atg12-Atg5-Atg16 complex (GO:0034274); pre-autophagosomal structure membrane (GO:0034045)